hypotaurine
Mus musculus, Comparative Toxicogenomics Database, MeSH C003949

Effects on cell and tissue processes:
- [Diquat affects taurine metabolic process] which results in decreased abundance of hypotaurine, in Kidney (PMID 36851058)
- [Glucose affects taurine metabolic process] which results in increased abundance of hypotaurine, in Islets of Langerhans (PMID 40638403)
- [[Glucose co-treated with imeglimin] affects taurine metabolic process] which results in increased abundance of hypotaurine, in Islets of Langerhans (PMID 40638403)
